Signaling pathways regulated by GA12/13 in solid tumors
The emerging roles of Gα12/13 proteins on the hallmarks of cancer in solid tumors. Suhail Ahmed Kabeer Rasheed, et al. Oncogene. 2022;41(2):147-158. PMC8732267, F1

Studies of the past decade have shown that Gα12/13 can potentially drive a number of signaling pathways that are implicated in tumorigenesis and metastasis. Some of the key pathways are shown in this figure, with signaling through Rho GTPases depicted in the central axis considered a dominant pathway for most of the biological consequences of Gα12/13 activation. See text for details and definition of acronyms.

Text mining of the figure suggests these Homo sapiens genes: GSK3B, LATS1, LATS2, RHO, LPA, CDC42, STAT3, JAK1
